2-phenylacetamide
Rattus norvegicus, Comparative Toxicogenomics Database, MeSH C005293

Effects on cell and tissue processes:
- [Copper Sulfate affects regulation of metabolic process] which results in decreased abundance of 2-phenylacetamide, in Feces (PMID 32027963)
